Ortholog: microtubule-associated protein 1
KEGG ortholog K10429
Symbol: MAP1

Pathways:
- Viral life cycle - HIV-1 (map03250)

Diseases:
- Periventricular nodular heterotopia (H00270)
- Deafness, autosomal dominant (H00604)

Functional classification:
- KEGG Orthology (KO) > Brite Hierarchies > Protein families: metabolism > Protein phosphatases and associated proteins
- KEGG Orthology (KO) > Brite Hierarchies > Protein families: signaling and cellular processes > Cytoskeleton proteins
- Protein phosphatases and associated proteins > Protein serine/threonine phosphatases > Phosphoprotein phosphatases (PPPs) > Protein phosphatase-1 > PP1-interacting proteins (PIPs)
- Cytoskeleton proteins > Eukaryotic cytoskeleton proteins > Microtubules > Tubulin-binding proteins > Microtubule-associated proteins (MAPs)

Genes in model organisms:
- Homo sapiens (human): MAP1A, MAP1B, MAP1S
- Mus musculus (house mouse): Map1a, Map1b, Map1s
- Rattus norvegicus (rat): Map1a, Map1s, Map1b
- Danio rerio (zebrafish): map1aa, map1b, map1sa, map1sb, map1ab

References:
- Utreras E et al. Microtubule-associated protein 1B interaction with tubulin tyrosine ligase contributes to the control of microtubule tyrosination. Dev Neurosci 30:200-10 (2008) doi:10.1159/000109863
